zeb2a (ZFIN:ZDB-GENE-070912-553)
Organism: Danio rerio
Type: Gene Ontology causal activity model

Annotated activities:
- zeb2a acts causally upstream of or within fibroblast growth factor receptor signaling pathway (part of somitogenesis) [mutant phenotype: PMID 20034103]
- zeb2a acts causally upstream of or within dorsal/ventral pattern formation [mutant phenotype: PMID 18351671]
- zeb2a acts causally upstream of or within dorsal convergence [mutant phenotype: PMID 18351671]
- zeb2a acts causally upstream of or within convergent extension involved in axis elongation [genetic interaction: PMID 18351671]
- zeb2a acts causally upstream of or within somitogenesis [mutant phenotype: PMID 18351671]
- zeb2a acts causally upstream of or within negative regulation of fibroblast growth factor receptor signaling pathway [mutant phenotype: PMID 20034103]
- zeb2a acts causally upstream of or within neural crest formation [mutant phenotype: PMID 18351671]